Left side:
- 1,2-dihexanoylglycerol: CHEBI:177077; formula C15H28O5, charge 0; SMILES CCCCCC(=O)OCC(CO)OC(=O)CCCCC
- (9Z,12Z,15Z)-octadecatrienoyl-CoA [α-linolenoyl-CoA(4−)]: CHEBI:74034; formula C39H60N7O17P3S, charge -4; SMILES CC/C=C\C/C=C\C/C=C\CCCCCCCC(=O)SCCNC(=O)CCNC(=O)[C@H](O)C(C)(C)COP(=O)([O-])OP(=O)([O-])OC[C@H]1O[C@@H](n2cnc3c(N)ncnc32)[C@H](O)[C@@H]1OP(=O)([O-])[O-]
Right side:
- 1,2-dihexanoyl-3-(9Z,12Z,15Z-octadecatrienoyl)-glycerol [1,2-caproyl-3-α-linolenoylglycerol]: CHEBI:177088; formula C33H56O6, charge 0; SMILES CC/C=C\C/C=C\C/C=C\CCCCCCCC(=O)OCC(COC(=O)CCCCC)OC(=O)CCCCC
- CoA [coenzyme A(4−)]: CHEBI:57287; formula C21H32N7O16P3S, charge -4; SMILES CC(C)(COP(=O)([O-])OP(=O)([O-])OC[C@H]1O[C@@H](n2cnc3c(N)ncnc32)[C@H](O)[C@@H]1OP(=O)([O-])[O-])[C@@H](O)C(=O)NCCC(=O)NCCS
Reaction SMILES (left to right): CCCCCC(=O)OCC(CO)OC(=O)CCCCC.CC/C=C\C/C=C\C/C=C\CCCCCCCC(=O)SCCNC(=O)CCNC(=O)[C@H](O)C(C)(C)COP(=O)([O-])OP(=O)([O-])OC[C@H]1O[C@@H](N2C=NC3=C2N=CN=C3N)[C@H](O)[C@@H]1OP(=O)([O-])[O-]>>CC/C=C\C/C=C\C/C=C\CCCCCCCC(=O)OCC(COC(=O)CCCCC)OC(=O)CCCCC.CC(C)(COP(=O)([O-])OP(=O)([O-])OC[C@H]1O[C@@H](N2C=NC3=C2N=CN=C3N)[C@H](O)[C@@H]1OP(=O)([O-])[O-])[C@@H](O)C(=O)NCCC(=O)NCCS
Status: approved, chemically balanced.

Enzymes curated in Swiss-Prot (2 proteins, 1 organisms):
- Arabidopsis thaliana (Mouse-ear cress): PES2, Phytyl ester synthase 2, chloroplastic (Q9LW26; physiological direction left-to-right; experimental; PMID:22623494); PES1, Phytyl ester synthase 1, chloroplastic (Q9ZVN2; physiological direction left-to-right; experimental; PMID:22623494)

Literature: PMID:22623494

These participants make up RHEA:68216: 1,2-dihexanoylglycerol + (9Z,12Z,15Z)-octadecatrienoyl-CoA = 1,2-dihexanoyl-3-(9Z,12Z,15Z-octadecatrienoyl)-glycerol + CoA
Specific form of: a 1,2-diacylglycerol + a fatty acyl-CoA = a triacylglycerol + CoA (RHEA:68120)
